Curated chemical-gene interactions, Comparative Toxicogenomics Database
Organism: Canis lupus familiaris

Effects on cell and tissue processes:
- the compound inhibits the reaction [Ethanol results in increased positive regulation of urine volume], in Kidney (PMID 126784)

Compound: Carisoprodol (MeSH D002328)
